Organism: Plasmodium falciparum 3D7
Source: Malaria Parasite Metabolic Pathways (MPMP)

Roles in the map and the genes that fill them:
- PF3D7_1301600: erythrocyte binding antigen-140
- PF3D7_0424300
- PF3D7_0731500
- PF3D7_0102500: erythrocyte binding antigen-181
- PF3D7_1133400: apical membrane antigen 1
- PF3D7_1218000: thrombospondin-related apical membrane protein
- PF3D7_1028700: merozoite TRAP-like protein
- PF3D7_0212600
- PF3D7_0405900: apical sushi protein
- PF3D7_1136900: subtilisin-like protease 2
- PF3D7_0828800: GPI-anchored micronemal antigen
- PF3D7_0323400: Rh5 interacting protein
- PF3D7_0316000
- PF3D7_0423800
- PF3D7_1030200: claudin-like apicomplexan microneme protein
- PF3D7_1410400: rhoptry-associated protein 1
- PF3D7_0501600
- PF3D7_0501500
- PF3D7_0302500
- PF3D7_0929400: high molecular weight rhoptry protein 2
- PF3D7_1320000: rhoptry protein 2, putative golgi protein 1
- PF3D7_0905400
- PF3D7_0302200: cytoadherence linked asexual protein 3.2
- PF3D7_1366400: rhoptry protein RHOP148
- PF3D7_0831600: cytoadherence linked asexual protein 8
- PF3D7_0220800
- PF3D7_0935800: cytoadherence linked asexual protein 9
- PF3D7_0707300: rhoptry-associated membrane antigen
- PF3D7_1466900
- PF3D7_0722200
- PF3D7_1320600: ras-related protein Rab-11A
- PF3D7_1459900: rhoptry protein, putative
- PF3D7_1012200: rhoptry associated adhesin
- PF3D7_0402300
- PF3D7_1335400: reticulocyte binding protein 2 homologue a
- PF3D7_1335300: reticulocyte binding protein 2 homologue b, ALKBH5
- PF3D7_1252400
- PF3D7_0424200: reticulocyte binding protein homologue 4
- PF3D7_0424100: reticulocyte binding protein homologue 5
- PF3D7_1452000: rhoptry neck protein 2
- PF3D7_1116000
- PF3D7_0817700: rhoptry neck protein 5
- PF3D7_0214900: rhoptry neck protein 6
- PF3D7_1017100: rhoptry neck protein 12
- PF3D7_0613300: rhoptry protein ROP14
- PF3D7_0423400: apical asparagine-rich protein AARP
- PF3D7_0419700
- PF3D7_1252100: rhoptry neck protein 3
- PF3D7_0511600: apical rhoptry neck protein
- PF3D7_0210600
- PF3D7_0930300: merozoite surface protein 1
- PF3D7_0206800: merozoite surface protein 2
- PF3D7_0207000: merozoite surface protein 4
- PF3D7_0206900: merozoite surface protein 5
- PF3D7_0502400: ring-stage membrane protein 1 merozoite surface protein 8
- PF3D7_0730800: Plasmodium exported protein, unknown function
- PF3D7_0620400: merozoite surface protein 10
- PF3D7_0405200
- PF3D7_0508000: 6-cysteine protein
- PF3D7_1364100: 6-cysteine protein p92
- PF3D7_0612700: 6-cysteine protein p12
- PF3D7_0404900
- PF3D7_1420700: surface protein P113
- PF3D7_1035400: merozoite surface protein 3
- PF3D7_1035500: merozoite surface protein 6
- PF3D7_1035600: merozoite surface protein
- PF3D7_1036000: merozoite surface protein 11
- PF3D7_1036300: merozoite surface protein
- PF3D7_1035700: duffy binding-like merozoite surface protein
- PF3D7_1335100: merozoite surface protein 7
- PF3D7_1335000: MSP7-like protein
- PF3D7_1334400: MSP7-like protein
- PF3D7_1334800: MSP7-like protein
- PF3D7_1334600: MSP7-like protein
- PF3D7_1334300: MSP7-like protein
- PF3D7_1334500: MSP7-like protein
- PF3D7_1334700: MSP7-like protein
- PF3D7_1334900
- PF3D7_1228600: merozoite surface protein 9
- PF3D7_1035200: S-antigen
- PF3D7_1035300: glutamate-rich protein GLURP
- PF3D7_0207800: serine repeat antigen 3
- PF3D7_0207700
- PF3D7_0207600: serine repeat antigen 5
- PF3D7_0207500: serine repeat antigen 6
- PF3D7_1014100
- PF3D7_1431400
- PF3D7_1104400

The pathway described above is: Functional annotation of merozoite invasion-related proteins

Category: Cell-Cell Interactions > Invasion
